A KEGG ortholog group

Pathways:
* Biosynthesis of enediyne antibiotics (map01059)

Functional classification:
* KEGG Orthology (KO) > Brite Hierarchies > Protein families: metabolism > Polyketide biosynthesis proteins
* Polyketide biosynthesis proteins > Polyketide tailoring proteins > this ortholog

This ortholog is glycosyltransferase.
KEGG ortholog K21194
Symbol: mdpA6
EC: 2.4.1.-

Cross-references:
* COG: COG1819
* CAZy: GT1

References:
* Van Lanen SG et al. Characterization of the maduropeptin biosynthetic gene cluster from Actinomadura madurae ATCC 39144 supporting a unifying paradigm for enediyne biosynthesis. J Am Chem Soc 129:13082-94 (2007) PMID:17918933
